A drug

[Properties]
* Formula: C17H34N4O10. xH2SO4

[Efficacy]
* Antibacterial, Protein biosynthesis inhibitor

[Targets]
* 30S ribosomal subunit

[Pathways of the targets]
* Ribosome (ko03010)

[Class]
* Antibacterial
* DG01447  Aminoglycoside antibiotic

This drug is Ribostamycin sulfate (JP19).
KEGG drug D02209
Also called: Vistamycin (TN)

[Classification]
* Anatomical Therapeutic Chemical (ATC) classification > J ANTIINFECTIVES FOR SYSTEMIC USE > J01 ANTIBACTERIALS FOR SYSTEMIC USE > J01G AMINOGLYCOSIDE ANTIBACTERIALS > J01GB Other aminoglycosides > J01GB10 Ribostamycin
* Drug groups > Antibacterial > DG01447  Aminoglycoside antibiotic > DG00612  Ribostamycin
* Antimicrobials > Antibacterials > Protein biosynthesis inhibitor > Aminoglycoside
* Drugs listed in the Japanese Pharmacopoeia > Chemicals

[Comment]
* ATC code: J01GB10
* Chemical structure group: DG00612

[Cross-references]
* CAS: 53797-35-6
* PubChem: 7849269
* ChEBI: 10003
* LigandBox: D02209
* J-GLOBAL: J281.034D
